HSP90-IRF3-TBK1-TOMM70 complex
Homo sapiens, CORUM

Tom70 recruits Hsp90/TBK1/IRF3 complex to mitochondria during viral infection. The translocase of the outer mitochondrial membrane 70 (Tom70), a mitochondrial import receptor, was identified to interact with MAVS upon RNA virus infection. Ectopic expression or knockdown of Tom70 could enhance or impair IRF3-mediated gene expression, respectively. A transient formation of a stable signal complex on the mitochondrial outer membrane, including MAVS/Tom70/Hsp90/TBK1/IRF3, could be found. It is suggested that Tom70 is a novel component of the MAVS signalosome. The current study sheds new light on the evolutionary integration of mitochondria with antiviral innate immunity. Since the authors did not specify HSP90, we used HSP90AA1.

Functions: mitochondrial outer membrane; viral process; antiviral innate immune response
Cell line: HEK293T cells
Purification: coimmunoprecipitation; pull down
Reference: PMID 20628368

Subunits (4):
- HSP90AA1 (heat shock protein 90 alpha family class A member 1): Heat shock protein HSP 90-alpha
- IRF3 (interferon regulatory factor 3): Interferon regulatory factor 3
- TBK1 (TANK binding kinase 1): Serine/threonine-protein kinase TBK1
- TOMM70 (translocase of outer mitochondrial membrane 70): Mitochondrial import receptor subunit TOM70
